MNXR156556: Lipopolysaccharide with a short O-antigenconsisting of 15 repeat unitsgroup O:59 export

Reaction: Periplasmic lipopolysaccharide group O:59 with a short O antigen polysaccharide (MNXM1092176) [side 1] = Periplasmic lipopolysaccharide group O:59 with a short O antigen polysaccharide (MNXM1092176) [side 2]
Mass and charge balanced. Transport between compartments.
Compounds:
- Periplasmic lipopolysaccharide group O:59 with a short O antigen polysaccharide (MNXM1092176; biggM:LPS59_ST)

The same reaction in each source database:
- BiGG EX_LPS59_ST_e (Lipopolysaccharide with a short O-antigenconsisting of 15 repeat unitsgroup O:59 export): Periplasmic lipopolysaccharide group O:59 with a short O antigen polysaccharide [model boundary] = Periplasmic lipopolysaccharide group O:59 with a short O antigen polysaccharide [extracellular]
- BiGG LPS59TST (Lipopolysaccharide with a short O-antigen consisting of 15 repeat units group O:59 lpt translocase via ATP binding cassette): Periplasmic lipopolysaccharide group O:59 with a short O antigen polysaccharide [extracellular] = Periplasmic lipopolysaccharide group O:59 with a short O antigen polysaccharide [periplasm]
